Pathway figure: Inositol phosphate (IP) signaling pathway in S
Paper: Crosstalk between Ras and inositol phosphate signaling revealed by lithium action on inositol monophosphatase in Schizophyllum commune. Reyna Murry, et al. Adv Biol Regul. 2019 May;72:78-88. PMC6520614, F1

Caption: Inositol phosphate (IP) signaling pathway in S. commune. The binding of extracellular stimuli to G-alpha subunit (Gα) activates subsequently phospholipase C (PLC). PLC cleaves phosphatidylinositol (PI)-4,5-bisphosphate (PIP2) generating 2 s messengers, inositol 1,4,5 triphosphate (IP3), shuttling between higher phosphorylated inositol phosphate (IP4 to IP8) and regenerating inositol through IP2 and IP1, and diacylglycerol (DAG) activating protein kinase C (PKC). The lithium sensitive and Ras-regulated inositol monophosphatase (IMPase) generates inositol from inositol monophosphate (IP1). The Ras module with its guanosin exchange factor (GEF) and its GTPas activating protein (GAP) is shown. Inositol is used to build up phosphoinositides (PI; PIP; PIP2) and inositol phosphates using inositol phosphate kinases (black arrow) and phosphatases (dashed orange arrow).
